Reaction: diphosphate + AMP + Stearoyllysylphophatidylglycerol = L-lysine + ATP + Phosphatidylglycerol dioctadecanoyl
Not balanced or not checked.
Compounds:
- diphosphate (MNXM11; chebi:33019), HO7P2, charge -3, SMILES [H]OP(=O)([O-])OP(=O)([O-])[O-]
- AMP (MNXM728294; chebi:456215), C10H12N5O7P, charge -2, SMILES NC1=NC=NC2=C1N=CN2[C@@H]1O[C@H](COP(=O)([O-])[O-])[C@@H](O)[C@H]1O
- Stearoyllysylphophatidylglycerol (MNXM9123; seedM:cpd15784)
- L-lysine (MNXM1364268; chebi:32551), C6H15N2O2, charge 1, SMILES [NH3+]CCCC[C@H]([NH3+])C(=O)[O-]
- ATP (MNXM3; chebi:30616), C10H12N5O13P3, charge -4, SMILES NC1=NC=NC2=C1N=CN2[C@@H]1O[C@H](COP(=O)([O-])OP(=O)([O-])OP(=O)([O-])[O-])[C@@H](O)[C@H]1O
- Phosphatidylglycerol dioctadecanoyl (MNXM737494; seedM:cpd15540)

The same reaction in each source database:
- ModelSEED: ATP + L-Lysine + Phosphatidylglycerol dioctadecanoyl = PPi + AMP + H+ + Stearoyllysylphophatidylglycerol

Names: stearoyl-lysylphosphatidylglycerol synthesis

Source identifiers: ModelSEED rxn10327
MetaNetX MNXR136323
